# Elen_1325 (3beta-hydroxysteroid dehydrogenase 2, C8WGQ3), Eggerthella lenta DSM 2243

Lipid metabolism enzyme curated in SwissLipids (SLP:000001343). Curated reactions: 5.

- H+ + 12alpha-hydroxy-3-oxo-5beta-cholan-24-oate + NADH => isodeoxycholate + NAD+ [RHEA:47493]
- 12alpha-hydroxy-3-oxo-5beta-cholan-24-oate + NADPH + H+ => NADP+ + isodeoxycholate [RHEA:47489]
- H+ + NADH + 3-oxo-5beta-cholan-24-oate => NAD+ + isolithocholate [RHEA:47509]
- NADH + H+ + 7alpha,12alpha-dihydroxy-3-oxo-5beta-cholan-24-oate => NAD+ + isocholate [RHEA:47513]
- 7alpha-hydroxy-3-oxo-5beta-cholan-24-oate + H+ + NADH => NAD+ + isochenodeoxycholate [RHEA:47517]